Organism: Homo sapiens
Source: CORUM
Cell line: COS-7
Purification: coimmunoprecipitation
Reference: PMID 16682412

Subunits (2):
- DNMT3B (DNA methyltransferase 3 beta): DNA (cytosine-5)-methyltransferase 3B
- SETDB1 (SET domain bifurcated histone lysine methyltransferase 1): Histone-lysine N-methyltransferase SETDB1

Complex: DNMT3B-SETDB1 complex
Functions: regulation of DNA-templated transcription
